kojibiose degradation

Source: MetaCyc pathway diagram

Processes:
1. kojibiose + phosphate <=> D-glucopyranose + β-D-glucopyranose 1-phosphate
   catalysed by: KojP (inhibited by Pb2+, Hg2+); Py04_1502
2. β-D-glucopyranose 1-phosphate <=> β-D-glucose 6-phosphate
   catalysed by: β-phosphoglucomutase (needs or is activated by glucose-1,6-bisphosphate, Co2+, Mn2+, Mg2+) (inhibited by Ca2+, fluoride, arsenate); β-phosphoglucomutase; YcjU; Py04_1503; PgmB

Identifier: PWY-7459
